bohemine
Mus musculus, Comparative Toxicogenomics Database, MeSH C118034

Bohemine results in decreased activity of protein:
- Cdk2 (PMID 15026556)
